# EIF2AK2
Organism: Homo sapiens
Identifier: P19525
Protein name: Interferon-induced, double-stranded RNA-activated protein kinase

Regulation collected from pathway and interaction resources:
1. EIF2AK2 (Interferon-induced, double-stranded RNA-activated protein kinase) activates EIF2AK2 [DIP, HINT, HPRD, HPRD-phos, Kinexus, Lit-BM-17, PhosphoSite, SIGNOR, dbPTM, iPTMnet, phosphoELM; PMID 16373505, 9792841, 12882984, 14585331, 16179258, 16785445, 18082144, 24659800, 26216977, 26488609, 29070839, 31246429, 7568151, 20068231, 8887659, 9528799, 11337501, 11152499, 16179259, 10848580, 11447118]
2. PRKRA (Interferon-inducible double-stranded RNA-dependent protein kinase activator A) activates EIF2AK2 [BioGRID, DIP, HINT, HPRD, HuRI, InnateDB, IntAct, Lit-BM-17, Macrophage, SPIKE, Wang; PMID 11985496, 16785445, 14585331, 21903422, 29231267, 32707033, 9687506, 11238927, 32296183, 23455922, 24778252, 10988289, 12368348]
3. RPS6KA3 (Ribosomal protein S6 kinase alpha-3) activates EIF2AK2 [HPRD, PhosphoSite, SIGNOR, iPTMnet, phosphoELM; PMID 11337501, 15880455, 33911136, 34233951, 34380029, 34799660, 17404396]
4. G3BP1 (Ras GTPase-activating protein-binding protein 1) activates EIF2AK2 [HINT, SIGNOR; PMID 25784705, 33495715, 34901782, 25520508]
5. TP53 (Cellular tumor antigen p53) activates EIF2AK2 [HPRD, SPIKE, Wang; PMID 10348343, 10747897, 10884347, 16713569]
6. DNAJC3 (DnaJ homolog subfamily C member 3) inhibits EIF2AK2 [BioGRID, HINT, HPRD, KEGG-MEDICUS, Lit-BM-17, SIGNOR, SPIKE, Wang; PMID 8576172, 9447982, 25329545]
7. E2F1 (Transcription factor E2F1) activates EIF2AK2 [ACSN, SPIKE; PMID 12214268, 16275992, 18319725]
8. NPM1 (Nucleophosmin) inhibits EIF2AK2 [HINT, HPRD, IntAct, SPIKE, Wang; PMID 12882984, 16957780, 33961781]
9. IKBKB (Inhibitor of nuclear factor kappa-B kinase subunit beta) activates EIF2AK2 [HPRD, InnateDB, PhosphoNetworks, Wang; PMID 10848580, 16600570]
10. JAK1 (Tyrosine-protein kinase JAK1) acts on EIF2AK2 [HPRD, HPRD-phos, InnateDB, PhosphoSite, iPTMnet, phosphoELM; PMID 17290288, 23236554]
11. TYK2 (Non-receptor tyrosine-protein kinase TYK2) activates EIF2AK2 [HPRD, InnateDB, PhosphoNetworks, Wang; PMID 17290288, 23236554]
12. ADARB1 (Double-stranded RNA-specific editase 1) activates EIF2AK2 [HuRI, SIGNOR; PMID 19605474]
13. CASP3 (Caspase-3) acts on EIF2AK2 [HPRD, HPRD-phos; PMID 11555640]
14. CASP7 (Caspase-7) acts on EIF2AK2 [HPRD, HPRD-phos; PMID 11555640]
15. CASP8 (Caspase-8) acts on EIF2AK2 [HPRD, HPRD-phos; PMID 11555640]
16. FANCC (Fanconi anemia group C protein) inhibits EIF2AK2 [SPIKE, Wang; PMID 18266962]
17. MAPK1 (Mitogen-activated protein kinase 1) activates EIF2AK2 [HPRD, PhosphoNetworks, PhosphoSite, SIGNOR, Wang, iPTMnet, phosphoELM; PMID 9528799]
18. PPP1CA (Serine/threonine-protein phosphatase PP1-alpha catalytic subunit) acts on EIF2AK2 [DEPOD, HPRD; PMID 12138106]
19. Signalling regulators without a cited paper, each activates EIF2AK2: CHEK2, CSNK1E, GSK3B, MAPK9, PIM1, PRKCQ, RAF1 [PhosphoNetworks, Wang]; CSNK2A2, FYN, MAP3K13, PDPK1, PRKCI, RIPK3, RNASE1, TPT1 [Wang]
20. Signalling regulators without a cited paper, each inhibits EIF2AK2: IFNA1 [Wang]
21. Signalling regulators without a cited paper, each acts on EIF2AK2: MAPK14 [HPRD, PhosphoSite, iPTMnet, phosphoELM]
22. IRF1 (Interferon regulatory factor 1) induces transcription of EIF2AK2 [ExTRI, GEREDB, JASPAR, TRRUST, DoRothEA confidence A; PMID 7543195, 8622878, 9333018]
23. AR (Androgen receptor) regulates transcription of EIF2AK2 [HTRIdb; PMID 20610535]
24. E2F1 (Transcription factor E2F1) induces transcription of EIF2AK2 [ENCODE-proximal, ExTRI, NTNU.Curated; PMID 18535617]
25. E2F4 (Transcription factor E2F4) regulates transcription of EIF2AK2 [HTRIdb; PMID 17531812]
26. STAT1 (Signal transducer and activator of transcription 1-alpha/beta) induces transcription of EIF2AK2 [ARACNe-GTEx, DoRothEA-A, KEGG, ORegAnno, PAZAR, DoRothEA confidence A; PMID 12396729]
27. STAT2 (Signal transducer and activator of transcription 2) induces transcription of EIF2AK2 [ExTRI, HOCOMOCO, KEGG, ReMap, DoRothEA confidence B; PMID 12954221]
28. Transcription factors without a cited paper, each induces transcription of EIF2AK2: IRF9+STAT1+STAT2 [KEGG-MEDICUS]
29. Phosphorylation at Ser6 by EIF2AK2 [PhosphoSite]
30. Phosphorylation at Ser83 by EIF2AK2 [HPRD, KEA, PhosphoSite, SIGNOR, phosphoELM; PMID 11152499]
31. Phosphorylation at Thr88 by EIF2AK2 [KEA, PhosphoSite, SIGNOR, phosphoELM; PMID 11152499]
32. Phosphorylation at Thr89 by EIF2AK2 [HPRD, KEA, PhosphoSite, SIGNOR, phosphoELM; PMID 11152499]
33. Phosphorylation at Thr90 by EIF2AK2 [HPRD, KEA, PhosphoSite, RLIMS-P, SIGNOR, phosphoELM; PMID 11152499]
34. Phosphorylation at Tyr101 by EIF2AK2 [HPRD, KEA, PhosphoSite, SIGNOR, phosphoELM; PMID 16373505]; JAK1 [HPRD, KEA, PhosphoSite, phosphoELM; PMID 17290288]
35. Phosphorylation at Tyr162 by EIF2AK2 [HPRD, KEA, PhosphoSite, SIGNOR, phosphoELM; PMID 16373505]
36. Phosphorylation at Ser242 by EIF2AK2 [HPRD, KEA, PhosphoSite, SIGNOR, phosphoELM; PMID 11152499, 8887659, 9528799]
37. Cleavage at Asp251 by CASP3 [HPRD; PMID 11555640]; CASP7 [HPRD; PMID 11555640]; CASP8 [HPRD; PMID 11555640]
38. Phosphorylation at Thr255 by EIF2AK2 [HPRD, KEA, PhosphoSite, SIGNOR, phosphoELM; PMID 11152499, 8887659, 9528799]
39. Phosphorylation at Thr258 by EIF2AK2 [HPRD, KEA, PhosphoSite, SIGNOR, phosphoELM; PMID 20068231, 8887659, 9528799, 11337501, 11152499]
40. Phosphorylation at Tyr293 by EIF2AK2 [HPRD, KEA, PhosphoSite, SIGNOR, phosphoELM; PMID 16373505]; JAK1 [HPRD, KEA, PhosphoSite, phosphoELM; PMID 17290288]
41. Phosphorylation at Thr446 by EIF2AK2 [HPRD, KEA, PhosphoSite, REACH, RLIMS-P, SIGNOR, Sparser, phosphoELM; PMID 11337501, 16179259, 19043413, 21418572, 23202496, 23399035, 23557442, 25360179, 25784705, 33552025, 9528799]
42. Phosphorylation at Thr451 by EIF2AK2 [HPRD, KEA, PhosphoSite, RLIMS-P, SIGNOR, phosphoELM; PMID 11337501, 21192654, 21994559, 27088597, 28202752, 28300830]; RPS6KA3 [HPRD, PhosphoSite, SIGNOR, phosphoELM; PMID 17404396]; MAPK1 [HPRD, PhosphoSite, SIGNOR, phosphoELM; PMID 9528799]; MAPK14 [HPRD, PhosphoSite, phosphoELM]
43. Phosphorylation at Ser456 by EIF2AK2 [KEA; PMID 16179259]
44. Binding partners, no direction known: CCNA2 [HINT, InnateDB; PMID 21903422, 33961781]; DHX30 [HINT, InnateDB, IntAct; PMID 21903422, 32707033]; DHX9 [HINT, InnateDB, IntAct; PMID 19229320, 21903422, 35271311]; EBNA1BP2 [HINT, InnateDB; PMID 21903422, 32707033]; FTSJ3 [HINT, InnateDB, IntAct; PMID 21903422, 32707033]; GTPBP4 [HINT, InnateDB; PMID 21903422, 32707033]; LYAR [HINT, InnateDB; PMID 21903422, 32707033]; MOV10 [HINT, InnateDB, IntAct; PMID 21903422, 32707033]; NLRP3 [DIP, IntAct; PMID 22801494]; NOC3L [HINT, InnateDB; PMID 21903422, 32707033]; NOP53 [HINT, InnateDB; PMID 21903422, 32707033]; PURA [HINT, InnateDB; PMID 21903422, 32707033]; STAU1 [HINT, InnateDB; PMID 21903422, 35271311]; STAU2 [HINT, InnateDB, IntAct; PMID 21903422, 32707033]; ZNF346 [HINT, InnateDB, IntAct; PMID 21903422, 32707033, 35271311, 36949045]

Intercellular roles and location: intracellular, receptor
SIGNOR pathways: COVID-19 Causal Network; Innate Immune Response; SARS-CoV ER STRESS; SARS-CoV STRESS GRANULES
NetPath pathways: Oncostatin-M (OSM)
SignaLink pathways: JAK/STAT; Receptor tyrosine kinase